A KEGG ortholog group

## Pathways
- cAMP signaling pathway (map04024)
- Neuroactive ligand-receptor interaction (map04080)
- Hormone signaling (map04081)
- Insulin secretion (map04911)

## Functional classification
- KEGG Orthology (KO) > Brite Hierarchies > Protein families: signaling and cellular processes > Cytokines and neuropeptides
- Cytokines and neuropeptides > Neuropeptides > GPCR binding

This ortholog is gastric inhibitory polypeptide.
KEGG ortholog K05258
Symbol: GIP

## Genes in model organisms
- Homo sapiens (human): GIP
- Mus musculus (house mouse): Gip
- Rattus norvegicus (rat): Gip
- Danio rerio (zebrafish): gip

## References
- Yabe D and Seino Y. Two incretin hormones GLP-1 and GIP: comparison of their actions in insulin secretion and beta cell preservation. Prog Biophys Mol Biol 107:248-56 (2011) doi:10.1016/j.pbiomolbio.2011.07.010
- Baggio LL and Drucker DJ. Biology of incretins: GLP-1 and GIP. Gastroenterology 132:2131-57 (2007) doi:10.1053/j.gastro.2007.03.054
